MNXR168670: glycerophosphodiester phosphodiesterase

Reaction: N-(5Z,8Z,11Z,14Z-eicosatetraenoyl)-sn-glycero-3-phosphoethanolamine (MNXM146179) + H2O (WATER) = H(+) (MNXM1) + sn-glycerol 3-phosphate (MNXM66) + N-(5Z,8Z,11Z,14Z-eicosatetraenoyl)-ethanolamine (MNXM737355)
Mass and charge balanced.
EC numbers: 3.1.4.46 (glycerophosphodiester phosphodiesterase)

The same reaction in each source database:
- MetaCyc RXN-20556: sn-glycero-3-phospho-N-(arachidonoyl)ethanolamine + H2O => anandamide + sn-glycerol 3-phosphate + H+
- Rhea 45428: N-(5Z,8Z,11Z,14Z-eicosatetraenoyl)-sn-glycero-3-phosphoethanolamine + H2O = N-(5Z,8Z,11Z,14Z-eicosatetraenoyl)-ethanolamine + sn-glycerol 3-phosphate + H(+)
